Text mining of the figure suggests these Homo sapiens genes: IFNGR1, UNC93B1, TLR3, TYK2, MICE

Caption: Timeline of monogenic infections in plants, mice, and humans at the molecular level. Monogenic defects underlying a specific infection were first characterized in mice, in 1986, with the discovery, by molecular complementation, that a homozygous mutation of Mx renders many inbred mice vulnerable to influenza virus (14). The first positional cloning study in mice led to the discovery in 1993 that a homozygous mutation of Nramp1 renders mice vulnerable to mycobacteria (Bcg locus), Salmonella (Ity), and Leishmania (Lsh) (15). In 1993 and 1995, superb studies unraveled the role of the Pto and RPM1 genes in resistance to Pseudomonas in tomato and Arabidopsis thaliana, respectively (11, 12, 13). The first monogenic infections were identified in humans in 1996, with the discovery that inborn errors of type II IFN immunity can underlie MSMD (24, 25). Primary immunodeficiencies and disorders of complement are not represented in this figure (see text, Table 1, and Fig. 4). Autoantibodies neutralizing type II IFN were first reported in 2004, in rare patients with mycobacterial disease (26, 27). MSMD is indicated in brackets because of the identification of autoantibodies and the exclusion of a genetic etiology of MSMD. The first monogenic non-Mendelian inborn errors underlying rare sporadic infections were characterized in 2006, with the discovery that inborn errors of the TLR3-UNC93B–dependent type I IFN pathway in the brain can underlie herpes simplex virus 1 encephalitis in children, a condition that is almost always sporadic (28, 29). The first monogenic etiology involving a common variant and therefore underlying a significant proportion of cases of a common infection was reported in 2018, with the discovery that homozygosity for TYK2 P1104A underlies about 1% of cases of tuberculosis in populations of European descent (30, 31, 32). Finally, autoantibodies neutralizing type I IFNs have, since 2020, been shown to underlie unprecedented proportions of cases of a growing number of severe viral diseases of the lungs, brain, and liver, and adverse reactions to live-attenuated viral vaccines (33, 34)
Paper: Toward a monogenic architecture of human infections: From 1996 to 2026. Jean-Laurent Casanova, et al. J Hum Immun. 2026 May 04;2(3). PMC13023380, F2
Pathway figure: Timeline of monogenic infections in plants, mice, and humans at the molecular level
